TEX36 (Homo sapiens): relations recorded in Comparative Toxicogenomics Database

TEX36 is affected by benzo[a]pyrene [PMID 27901495]; lead(0) [PMID 19921347].